1-phosphatidylinositol 4,5-bisphosphate phosphodiesterase gamma-1 with phosphate (1-phosphatidylinositol 4,5-bisphosphate phosphodiesterase gamma-1, PLCG1, UniProt P19174)

Organism: Homo sapiens
Cofactors: Phosphate
EC: 3.1.4.11

Function:
Mediates the production of the second messenger molecules diacylglycerol (DAG) and inositol 1,4,5-trisphosphate (IP3). Plays an important role in the regulation of intracellular signaling cascades. Becomes activated in response to ligand-mediated activation of receptor-type tyrosine kinases, such as PDGFRA, PDGFRB, FGFR1, FGFR2, FGFR3 and FGFR4. Plays a role in actin reorganization and cell migration.

Reactions it takes part in:
1-phosphatidylinositol 4,5-bisphosphate phosphodiesterase gamma-1 with phosphate + Water => Phosphatidylinositol 4,5-bisphosphate

Regulation:
Tyrosine-protein kinase SYK with Phosphate activates (+) 1-phosphatidylinositol 4,5-bisphosphate phosphodiesterase gamma-1 with phosphate